Vitamin K 3
Daphnia magna, Comparative Toxicogenomics Database, MeSH D024483

Vitamin K 3 results in increased activity of protein:
- CAT (PMID 15907763)
